Organism: Homo sapiens
Source: DisGeNet, disease

Members (769):
A2M, AADAC, AADAT, ABAT, ABCB1, ABCC2, ABCC5, ABCG1, ABCG5, ABCG8, ABLIM3, ACAT1, ACBD4, ACHE, ACKR3, ACOT9, ACOX2, ACP5, ACSL1, ACTA2, ACTN1, ADA, ADAM17, ADD3, ADGRE1, ADH4, ADHFE1, ADIPOQ, ADM, ADORA2A, ADORA3, ADRA1B, AEN, AFM, AFP, AGFG1, AGL, AGT, AHNAK, AIDA, AIF1, AKR1B1, AKR1C1, AKR1C3, AKTIP, ALB, ALDH1A1, ALDH1B1, ALDH1L1, ALDH1L2
ALDH2, AMACR, ANGPTL3, ANO6, ANXA1, ANXA2, ANXA3, ANXA4, ANXA5, AP1S2, AP3S1, APAF1, APBB1IP, APMAP, APOA4, APOBEC1, APP, APPL1, AQP7, ARHGAP30, ARHGAP9, ARHGDIB, ARL11, ARL8A, ARMCX1, ARPC1B, ARRB2, ASAH1, ASNS, ASPN, ATF3, ATP10D, ATP6V1D, ATRN, AXL, B4GALT5, B9D1, BBOX1, BCR, BDH1, BGN, BICD2, BIRC3, BLOC1S2, BLVRA, BMF, BMP7, C1QA, C1QB, C1QC
C5AR1, C7, C8G, CA3, CAMK2D, CAPG, CASP1, CASP12, CASP4, CASP7, CAV1, CCDC126, CCL2, CCL5, CCN2, CCNA2, CCNB2, CCNG1, CD163, CD200R1, CD24, CD276, CD36, CD38, CD48, CD53, CD5L, CD63, CD68, CD7, CD74, CD83, CD86, CDC42SE1, CDH5, CDK1, CDKN1A, CDKN2AIPNL, CDKN3, CDO1, CEBPD, CELA1, CELF2, CEMIP2, CERK, CES2, CES3, CFD, CFP, CHSY1
CIDEA, CKLF, CLEC4A, CLEC4F, CLIC1, CLIC2, CLP1, CMTM3, CNDP1, CNP, CNPY4, CNR1, COL12A1, COL1A1, COL1A2, COL3A1, COL4A1, COL4A2, COL5A1, COL5A2, COL6A1, COL6A2, COLEC12, COQ10A, COTL1, CPQ, CPS1, CROT, CRTAP, CRY1, CRYAB, CSAD, CSF1R, CSF3, CSGALNACT1, CTSE, CTSS, CTSZ, CTTNBP2NL, CXADR, CXCL1, CXCL10, CXCL12, CXCL13, CXCL16, CXCL9, CYBA, CYBB, CYGB, CYP17A1
CYP1A2, CYP26A1, CYRIA, CYRIB, CYSTM1, DAO, DBNDD2, DCXR, DDC, DEPDC7, DHRS3, DHRS7, DHTKD1, DIO1, DOCK10, DOCK7, DPP7, DPYS, DRAM1, DUS1L, DUSP16, DUSP6, DYSF, ECT2, EDN1, EEIG2, EGF, EIF4E3, ELOVL5, EMB, EMP1, ENC1, ENPEP, ENPP2, EPB41L2, EPCAM, ERAP1, EXTL1, EZR, F2R, FABP2, FABP7, FAHD1, FAM167B, FAM43A, FAM89A, FAT1, FBN1, FBXO9, FCER1G
FCGR1A, FCGR3A, FCN1, FGF2, FGL2, FGR, FHL1, FHL2, FKBP1A, FLI1, FLNA, FMNL1, FMO1, FOLR2, FOS, FOXA2, FRY, FSTL1, FTCD, FXYD2, FXYD5, FXYD6, FYN, FZD8, G0S2, G6PC1, GALC, GASK1B, GBP2, GBP4, GC, GCAT, GCHFR, GCK, GCNT1, GET1, GFRA1, GGH, GH1, GHR, GJA1, GJA4, GK, GLIPR1, GLS, GLS2, GLT8D1, GMFG, GNA14, GNAI2
GNGT2, GNPDA1, GOT1, GPAM, GPNMB, GPR68, GPT, GPX8, GRN, GSN, GSTA2, GSTA3, GSTM1, GULP1, GZMA, HAGH, HAL, HAO1, HAO2, HCK, HELLS, HEXIM1, HGF, HIP1, HMGCR, HMOX1, HOPX, HOXA3, HPCAL1, HPGDS, HPSE, HSD17B2, HSD17B6, HYKK, ICAM2, ID2, ID4, IFI35, IFITM1, IFNA13, IFNA2, IFNG, IFNGR1, IFRD1, IGF1, IGF2BP3, IGF2R, IGFALS, IGFBP1, IGFBP2
IGFBP3, IGFBP7, IGSF6, IL10, IL18, IL18BP, IL1B, IL2RB, IL2RG, IL33, IL7R, ILK, INHBC, INHBE, INMT, INPP5D, INPPL1, INS, INSIG2, IQGAP1, IRF8, ISG20, ISYNA1, ITGA2B, ITGAL, ITGB1, ITGB2, ITGB3, ITGB6, IVD, IYD, JAK2, JDP2, KANK1, KCNJ8, KLF6, KMO, KNG1, KRT18, KRT19, KRT8, KTN1, KYNU, L3HYPDH, LAPTM5, LBH, LBP, LCN2, LCP1, LCP2
LDHB, LEP, LGALS1, LGALS2, LGALS3, LGALSL, LGMN, LHFPL6, LIMK2, LIN7A, LMO2, LOX, LOXL2, LPL, LPXN, LRAT, LRRC28, LRRFIP1, LTA4H, LTB, LTBP1, LUM, LURAP1L, LY86, LY96, MAGEE1, MAP1LC3A, MAP3K8, MDH1, MEOX2, METRNL, MFAP4, MGAT5, MGMT, MGP, MID1IP1, MINDY3, MIS12, MKI67, MME, MMP1, MMP13, MMP15, MMP2, MMP8, MMP9, MOB3A, MRO, MSN, MT1A
MT2A, MTMR7, MVP, MYADM, MYC, MYL9, MYO1C, MYO1F, MYO5A, MYOC, NAGK, NAP1L5, NAT8, NBEA, NCKAP1L, NCOR2, NDRG1, NDRG2, NECTIN2, NEK6, NFE2L2, NFKBIA, NFKBIE, NFKBIZ, NID1, NID2, NIPAL2, NLRC5, NMI, NOCT, NOS2, NOS3, NOX4, NPAS2, NPDC1, NQO2, NR0B2, NREP, NRG1, NRROS, NSMF, NT5E, NUDT16, NUPR1, OAT, OLFML2B, OLFML3, OSGIN1, OSM, OTC
OTUB2, OTULINL, PALMD, PAMR1, PAQR9, PC, PCK1, PCK2, PDGFA, PDGFRA, PDGFRB, PDZRN3, PFKP, PFN1, PKD2, PKLR, PLA2G12A, PLA2G4A, PLAC8, PLAT, PLAU, PLD4, PLEK, PLEKHB1, PLEKHH1, PLG, PLIN2, PLIN3, PLOD2, PLPP2, PLSCR1, PLSCR2, PLTP, PMEPA1, POMC, PPP1R18, PPP1R3B, PPP1R3C, PRAF2, PRKCB, PRKCD, PRLR, PRNP, PROCR, PRODH, PRODH2, PRR13, PRTFDC1, PRTG, PRUNE2
PSMB10, PSMB8, PSMB9, PSME2, PSTPIP1, PTAFR, PTER, PTGER2, PTGS1, PTGS2, PTN, PTPN1, PTPN18, PTPRC, PTPRD, PTPRO, PTRH1, PTRHD1, PXDN, PYCARD, PYCR1, R3HDM2, RAB30, RAB31, RAB32, RAB40B, RAB8B, RABGAP1L, RAC2, RAMP1, RARRES1, RASSF4, RBL2, RBM3, RCN1, RCN2, RCSD1, RDH10, RDH13, RECK, REEP5, RELA, RELL1, RGN, RGS10, RGS2, RGS3, RGS5, RHOQ, RIT1
RMDN2, RMND5B, RNASE4, RNASEL, RNF39, ROBO2, RPH3AL, RSRP1, RTN4, RTP3, S100A10, S100A11, S100A6, S100A9, S1PR1, SAMD11, SASH3, SDR42E1, SDS, SELENOM, SELENOP, SELENOW, SEMA6D, SERPINA4, SERPINA6, SERPINA7, SERPINB9, SERPINH1, SEZ6, SGCB, SGK2, SH3BGRL3, SHCBP1, SHISA3, SIGLEC5, SIRT1, SKAP2, SLA, SLAMF9, SLC10A1, SLC15A3, SLC17A1, SLC17A2, SLC19A2, SLC20A1, SLC22A23, SLC22A8, SLC23A1, SLC25A13, SLC25A24
SLC25A30, SLC25A4, SLC37A4, SLC39A6, SLC39A8, SLC43A2, SLC44A2, SLC46A1, SLC4A4, SLC66A3, SLC7A1, SMAD2, SMAD4, SMARCC1, SMC2, SMC5, SMOC1, SMOC2, SNAP23, SNAP29, SNX7, SOAT1, SOCS1, SOCS2, SOX4, SP140, SPARC, SPIN2A, SPSB4, SPTAN1, SRD5A1, SREBF1, SRGN, SRI, SRR, ST14, STAC3, STARD13, STAU2, STEAP4, STK10, SULT1E1, SULT2A1, SYNRG, TAGLN2, TAP2, TAX1BP3, TBC1D9, TCF20, TCF4
TES, TFEC, TFPI2, TGFB1, TGFB3, TGFBR2, THBD, THYN1, TIAL1, TIMP1, TIMP2, TKFC, TLR4, TM6SF1, TMBIM1, TMEM106A, TMEM165, TMEM184B, TMEM43, TMEM65, TMSB10, TNF, TNFAIP8, TNFRSF12A, TOR4A, TPM1, TPM3, TPM4, TRAFD1, TRAK2, TRIB3, TRIM24, TRIM59, TRPV1, TSC22D1, TSPAN8, TSPO, TSTD3, TTC36, TUBB6, TUSC3, TYROBP, U2SURP, UBD, UGCG, UNC5CL, UNC93B1, VASP, VAV1, VEGFA
VIM, VIPR1, VOPP1, VSIR, VWF, WFDC2, WIPF1, WLS, XPNPEP2, YBX1, YPEL3, YWHAG, YWHAZ, ZBTB4, ZDHHC13, ZDHHC2, ZEB2, ZFP37, ZFYVE16

Category: Liver Cirrhosis, Experimental